KANK2 (KN motif and ankyrin repeat domains 2)
Signalling relations curated in SPIKE. Organism: Homo sapiens.

- Upstream: ATM regulates (effect not stated) KANK2 by phosphorylation [Matsuoka 2007, PMID 17525332]
- Interacts with: NCOA1 [PMID 17476305]; CSNK2A1 [PMID 17476305]